Participants:
- a 1-(9Z-octadecenoyl)-2-acyl-sn-glycero-3-phosphoglycerol [1-oleoyl-2-acyl-sn-glycero-3-phosphoglycerol(1−)]: CHEBI:145392; formula C25H45O10PR, charge -1; SMILES *C(=O)O[C@H](COC(=O)CCCCCCC/C=C\CCCCCCCC)COP(=O)([O-])OCC(O)CO
- H2O [water]: CHEBI:15377; formula H2O, charge 0; SMILES O
- a 2-acyl-sn-glycero-3-phosphoglycerol [2-acyl-sn-glycero-3-phosphoglycerol(1−)]: CHEBI:145393; formula C7H13O9PR, charge -1; SMILES *C(=O)O[C@H](CO)COP(=O)([O-])OCC(O)CO
- (9Z)-octadecenoate [oleate]: CHEBI:30823; formula C18H33O2, charge -1; SMILES CCCCCCCC/C=C\CCCCCCCC(=O)[O-]
- H(+) [hydron]: CHEBI:15378; formula H, charge 1; SMILES [H+]
Reaction SMILES (left to right): *C(=O)O[C@H](COC(=O)CCCCCCC/C=C\CCCCCCCC)COP(=O)([O-])OCC(O)CO.[H]O[H]>>*C(=O)O[C@H](CO)COP(=O)([O-])OCC(O)CO.CCCCCCCC/C=C\CCCCCCCC(=O)[O-].[H+]
Status: approved, chemically balanced.

Enzymes curated in Swiss-Prot (1 proteins, 1 organisms):
- Saccharomyces cerevisiae (strain ATCC 204508 / S288c) (Baker's yeast): LPL1, Lipid droplet phospholipase 1 (Q08448; physiological direction left-to-right; experimental; PMID:25014274)

Literature: PMID:25014274

These participants make up RHEA:62044: a 1-(9Z-octadecenoyl)-2-acyl-sn-glycero-3-phosphoglycerol + H2O = a 2-acyl-sn-glycero-3-phosphoglycerol + (9Z)-octadecenoate + H(+)
Gene Ontology function: GO:0008970 glycerophospholipid phospholipase A1 activity
Specific form of: a 1,2-diacyl-sn-glycero-3-phosphoglycerol + H2O = a 2-acyl-sn-glycero-3-phosphoglycerol + a fatty acid + H(+) (RHEA:62032)
